One subsystem of iECABU_c1320, a genome-scale metabolic model of Escherichia coli ABU 83972: 228 reactions and 180 genes (part 1 of 2).

reaction | equation | compartment | EC | gene rule | PMID
Acyl-carrier protein synthase | Apoprotein + CoA => Acyl carrier protein + H+ + Adenosine 3',5'-bisphosphate | cytosol | 2.7.8.7 | acpT [ECABU_c39050] or acpS [ECABU_c28650] | -
4-amino-4-deoxychorismate synthase | Chorismate + L-Glutamine => 4-amino-4-deoxychorismate + L-Glutamate | cytosol | 2.6.1.85 | pabA [ECABU_c37840] and pabB [ECABU_c20710] | -
4-aminobenzoate synthase | 4-amino-4-deoxychorismate => 4-Aminobenzoate + H+ + Pyruvate | cytosol | 4.1.3.38 | pabC [ECABU_c13100] | -
Dihydropteroate synthase | 4-Aminobenzoate + 6-hydroxymethyl-dihydropterin pyrophosphate => Dihydropteroate + Diphosphate | cytosol | 2.5.1.15 | folP [ECABU_c35890] | -
Dihydrofolate synthase | ATP + Dihydropteroate + L-Glutamate => ADP + 7,8-Dihydrofolate + H+ + Phosphate | cytosol | 6.3.2.12, 6.3.2.17 | folC [ECABU_c26480] | -
Dihydrofolate reductase | 7,8-Dihydrofolate + H+ + NADPH <=> NADP+ + 5,6,7,8-Tetrahydrofolate | cytosol | 1.5.1.3 | ydgB [ECABU_c18020] or folA [ECABU_c00530] | -
1-deoxy-D-xylulose 5-phosphate synthase | Glyceraldehyde 3-phosphate + H+ + Pyruvate => CO2 + 1-deoxy-D-xylulose 5-phosphate | cytosol | 2.2.1.7 | dxs [ECABU_c04980] | -
1-deoxy-D-xylulose reductoisomerase | 1-deoxy-D-xylulose 5-phosphate + H+ + NADPH => 2-C-methyl-D-erythritol 4-phosphate + NADP+ | cytosol | 1.1.1.267 | dxr [ECABU_c01860] | -
2-C-methyl-D-erythritol 4-phosphate cytidylyltransferase | 2-C-methyl-D-erythritol 4-phosphate + CTP + H+ => 4-(cytidine 5'-diphospho)-2-C-methyl-D-erythritol + Diphosphate | cytosol | 2.7.7.60 | ispD [ECABU_c30220] | -
4-(cytidine 5'-diphospho)-2-C-methyl-D-erythritol kinase | 4-(cytidine 5'-diphospho)-2-C-methyl-D-erythritol + ATP => 2-phospho-4-(cytidine 5'-diphospho)-2-C-methyl-D-erythritol + ADP + H+ | cytosol | 2.7.1.148 | ispE [ECABU_c14790] | -
2-C-methyl-D-erythritol 2,4-cyclodiphosphate synthase | 2-phospho-4-(cytidine 5'-diphospho)-2-C-methyl-D-erythritol => 2-C-methyl-D-erythritol 2,4-cyclodiphosphate + CMP | cytosol | 4.6.1.12 | ispF [ECABU_c30210] | -
2C-methyl-D-erythritol 2,4 cyclodiphosphate dehydratase | 2-C-methyl-D-erythritol 2,4-cyclodiphosphate + 2 Flavodoxin reduced + H+ => 2 Flavodoxin semi oxidized + 1-hydroxy-2-methyl-2-(E)-butenyl 4-diphosphate + H2O | cytosol | - | (fldB [ECABU_c31760] and gcpE [ECABU_c28200]) or (fldA [ECABU_c07380] and gcpE [ECABU_c28200]) | -
1-hydroxy-2-methyl-2-(E)-butenyl 4-diphosphate reductase (dmpp) | 1-hydroxy-2-methyl-2-(E)-butenyl 4-diphosphate + H+ + NADH => Dimethylallyl diphosphate + H2O + NAD+ | cytosol | 1.17.1.2 | ispH [ECABU_c00290] | -
Dimethylallyltranstransferase | Dimethylallyl diphosphate + Isopentenyl diphosphate => Geranyl diphosphate + Diphosphate | cytosol | 2.5.1.1 | ispA [ECABU_c04990] | -
Geranyltranstransferase | Geranyl diphosphate + Isopentenyl diphosphate => Farnesyl diphosphate + Diphosphate | cytosol | 2.5.1.10 | ispA [ECABU_c04990] | -
Heme O synthase | Farnesyl diphosphate + H2O + Protoheme => Heme O + Diphosphate | cytosol | 2.5.1.- | cyoE [ECABU_c05070] | -
Octaprenyl pyrophosphate synthase | Farnesyl diphosphate + 5 Isopentenyl diphosphate => All-trans-Octaprenyl diphosphate + 5 Diphosphate | cytosol | 2.5.1.90 | ispB [ECABU_c36010] | -
1,4-dihydroxy-2-naphthoate octaprenyltransferase | 1,4-Dihydroxy-2-naphthoate + H+ + All-trans-Octaprenyl diphosphate => 2-Demethylmenaquinol 8 + CO2 + Diphosphate | cytosol | 2.5.1.74 | menA [ECABU_c44360] | -
S-adenosylmethione:2-demthylmenaquinole methyltransferase (menaquinone 8) | 2-Demethylmenaquinol 8 + S-Adenosyl-L-methionine => S-Adenosyl-L-homocysteine + H+ + Menaquinol 8 | cytosol | 2.1.1.163 | ubiE [ECABU_c43370] | -
Hydroxybenzoate octaprenyltransferase | 4-Hydroxybenzoate + All-trans-Octaprenyl diphosphate => 3-Octaprenyl-4-hydroxybenzoate + Diphosphate | cytosol | 2.5.1.39 | ubiA [ECABU_c45640] | -
Octaprenyl-hydroxybenzoate decarboxylase | 3-Octaprenyl-4-hydroxybenzoate + H+ => 2-Octaprenylphenol + CO2 | cytosol | 4.1.1.98 | ubiD [ECABU_c43450] and ubiX [ECABU_c26430] | -
2-Octaprenylphenol hydroxylase | 2-Octaprenylphenol + 0.5 O2 => 2-Octaprenyl-6-hydroxyphenol | cytosol | - | ubiB [ECABU_c43390] | -
2-octaprenyl-6-hydroxyphenol methylase | 2-Octaprenyl-6-hydroxyphenol + S-Adenosyl-L-methionine => 2-Octaprenyl-6-methoxyphenol + S-Adenosyl-L-homocysteine + H+ | cytosol | 2.1.1.222 | ubiG [ECABU_c25670] | -
2-octaprenyl-6-methoxyphenol hydroxylase | 2-Octaprenyl-6-methoxyphenol + 0.5 O2 => 2-Octaprenyl-6-methoxy-1,4-benzoquinol | cytosol | - | ubiH [ECABU_c31900] | -
2-Octaprenyl-6-methoxy-benzoquinol methylase | 2-Octaprenyl-6-methoxy-1,4-benzoquinol + S-Adenosyl-L-methionine => 2-Octaprenyl-3-methyl-6-methoxy- 1,4-benzoquinol + S-Adenosyl-L-homocysteine + H+ | cytosol | 2.1.1.201 | ubiE [ECABU_c43370] | -
2-Octaprenyl-3-methyl-6-methoxy-1,4-benzoquinol hydroxylase | 2-Octaprenyl-3-methyl-6-methoxy- 1,4-benzoquinol + 0.5 O2 => 2-Octaprenyl-3-methyl-5-hydroxy-6-methoxy-1,4-benzoquinol | cytosol | - | ubiF [ECABU_c07110] | -
3-Dimethylubiquinonol 3-methyltransferase | 2-Octaprenyl-3-methyl-5-hydroxy-6-methoxy-1,4-benzoquinol + S-Adenosyl-L-methionine => S-Adenosyl-L-homocysteine + H+ + Ubiquinol-8 | cytosol | 2.1.1.64 | ubiG [ECABU_c25670] | -
2-Octaprenyl-3-methyl-6-methoxy-1,4-benzoquinol hydroxylase (anaerobic) | 2-Octaprenyl-3-methyl-6-methoxy- 1,4-benzoquinol + 2 ATP + 3 H2O + NAD+ => 2-Octaprenyl-3-methyl-5-hydroxy-6-methoxy-1,4-benzoquinol + 2 ADP + 3 H+ + NADH + 2 Phosphate | cytosol | - | - | -
2-octaprenyl-6-methoxyphenol hydroxylase (anaerobic) | 2-Octaprenyl-6-methoxyphenol + 2 ATP + 3 H2O + NAD+ => 2-Octaprenyl-6-methoxy-1,4-benzoquinol + 2 ADP + 3 H+ + NADH + 2 Phosphate | cytosol | - | - | -
2-Octaprenylphenol hydroxylase (anaerobic) | 2-Octaprenylphenol + 2 ATP + 3 H2O + NAD+ => 2-Octaprenyl-6-hydroxyphenol + 2 ADP + 3 H+ + NADH + 2 Phosphate | cytosol | - | - | -
Undecaprenyl diphosphate synthase | Farnesyl diphosphate + 8 Isopentenyl diphosphate => 8 Diphosphate + Undecaprenyl diphosphate | cytosol | 2.5.1.31 | uppS [ECABU_c01870] | -
Isopentenyl-diphosphate D-isomerase | Isopentenyl diphosphate <=> Dimethylallyl diphosphate | cytosol | 5.3.3.2 | idi [ECABU_c31690] | -
1-hydroxy-2-methyl-2-(E)-butenyl 4-diphosphate reductase (ipdp) | 1-hydroxy-2-methyl-2-(E)-butenyl 4-diphosphate + H+ + NADH => H2O + Isopentenyl diphosphate + NAD+ | cytosol | 1.17.1.2 | ispH [ECABU_c00290] | -
2C-methyl-D-erythritol 2,4 cyclodiphosphate dehydratase | 2-C-methyl-D-erythritol 2,4-cyclodiphosphate + NADH => 1-hydroxy-2-methyl-2-(E)-butenyl 4-diphosphate + H2O + NAD+ | cytosol | - | gcpE [ECABU_c28200] | -
Pyridoxine 5'-phosphate synthase | 1-deoxy-D-xylulose 5-phosphate + NAD+ + O-Phospho-4-hydroxy-L-threonine => CO2 + 2 H2O + H+ + NADH + Pyridoxine 5'-phosphate + Phosphate | cytosol | - | pdxA [ECABU_c00600] and pdxJ [ECABU_c28660] | -
Pyridoxine 5'-phosphate oxidase (anaerboic | NAD+ + Pyridoxine 5'-phosphate => H+ + NADH + Pyridoxal 5'-phosphate | cytosol | - | - | -
D-alanine transaminase | D-Alanine + Pyridoxal 5'-phosphate => Pyridoxamine 5'-phosphate + Pyruvate | cytosol | - | glyA [ECABU_c28520] or ltaE [ECABU_c09110] | -
Hypothetical enyme | H2O + Pyridoxamine 5'-phosphate => Phosphate + Pyridoxamine | cytosol | 3.1.3.74 | - | -
Pyridoxamine kinase | ATP + Pyridoxamine => ADP + H+ + Pyridoxamine 5'-phosphate | cytosol | 2.7.1.35 | pdxK [ECABU_c27390] | -
Pyridoxamine 5'-phosphate oxidase | H2O + O2 + Pyridoxamine 5'-phosphate => Hydrogen peroxide + Ammonium + Pyridoxal 5'-phosphate | cytosol | 1.4.3.5 | pdxH [ECABU_c18910] | -
Alanine transaminase | L-Alanine + Pyridoxal 5'-phosphate => Pyridoxamine 5'-phosphate + Pyruvate | cytosol | - | ltaE [ECABU_c09110] or glyA [ECABU_c28520] | -
Pyridoxal 5-phosphate phosphatase | H2O + Pyridoxal 5'-phosphate => Phosphate + Pyridoxal | cytosol | 3.1.3.74 | cof [ECABU_c05290] or ECABU_c43080 or ybhA [ECABU_c08070] | -
Pyridoxal kinase | ATP + Pyridoxal => ADP + H+ + Pyridoxal 5'-phosphate | cytosol | 2.7.1.35 | pdxY [ECABU_c18890] or pdxK [ECABU_c27390] | -
Pyridoxine 5'-phosphate oxidase | O2 + Pyridoxine 5'-phosphate => Hydrogen peroxide + Pyridoxal 5'-phosphate | cytosol | 1.4.3.5 | pdxH [ECABU_c18910] | -
Pyridoxine 5-phosphate phosphatase | H2O + Pyridoxine 5'-phosphate => Phosphate + Pyridoxine | cytosol | 3.1.3.74 | ybhA [ECABU_c08070] | -
Pyridoxine kinase | ATP + Pyridoxine => ADP + H+ + Pyridoxine 5'-phosphate | cytosol | 2.7.1.35 | pdxK [ECABU_c27390] | -
Thiazole phosphate synthesis | ATP + Dehydroglycine + 1-deoxy-D-xylulose 5-phosphate + H+ + IscS with bound sulfur + NADPH => 4-Methyl-5-(2-phosphoethyl)-thiazole + AMP + CO2 + 2 H2O + IscS sulfur acceptor protein + NADP+ + Diphosphate | cytosol | - | iscS [ECABU_c28360] and thiF [ECABU_c45080] and thiH [ECABU_c45050] and thiI [ECABU_c05010] and thiS [ECABU_c45070] | -
Thiamine-phosphate diphosphorylase | 2-Methyl-4-amino-5-hydroxymethylpyrimidine diphosphate + 4-Methyl-5-(2-phosphoethyl)-thiazole + H+ => Diphosphate + Thiamin monophosphate | cytosol | 2.5.1.3 | thiE [ECABU_c45090] | -
Thiamine-phosphate kinase | ATP + Thiamin monophosphate => ADP + Thiamine diphosphate | cytosol | 2.7.4.16 | thiL [ECABU_c04950] | -
Thiamin pyrophosphatase | H2O + Thiamine diphosphate => H+ + Phosphate + Thiamin monophosphate | cytosol | 3.6.1.-, 3.6.1.15 | ymfB [ECABU_c13480] | -
ThDP adenylyl transferase | ADP + H+ + Thiamine diphosphate => Adenosine thiamine triphosphate + Phosphate | cytosol | 2.7.7 | - | -
ISC Cysteine desulfuration | L-Cysteine + IscS sulfur acceptor protein => L-Alanine + IscS with bound sulfur | cytosol | - | iscS [ECABU_c28360] | -
8-amino-7-oxononanoate synthase | L-Alanine + Pimeloyl-[acyl-carrier protein] => 8-Amino-7-oxononanoate + Acyl carrier protein + CO2 | cytosol | 2.3.1.47 | bioF [ECABU_c08180] | -
Adenosylmethionine-8-amino-7-oxononanoate transaminase | 8-Amino-7-oxononanoate + S-Adenosyl-L-methionine <=> S-Adenosyl-4-methylthio-2-oxobutanoate + 7,8-Diaminononanoate | cytosol | 2.6.1.62 | bioA [ECABU_c08170] | -
Dethiobiotin synthase | ATP + CO2 + 7,8-Diaminononanoate => ADP + Dethiobiotin + 3 H+ + Phosphate | cytosol | 6.3.3.3 | bioD1 [ECABU_c08200] | -
Biotin synthase | [2Fe-2S] iron-sulfur cluster + S-Adenosyl-L-methionine + Dethiobiotin => [2Fe-1S] desulfurated iron-sulfur cluster + Biotin + 5'-Deoxyadenosine + H+ + L-Methionine | cytosol | - | bioB [ECABU_c08160] | -
ISC [2Fe-2S] regeneration | [2Fe-1S] desulfurated iron-sulfur cluster + IscS with bound sulfur + IscU scaffold protein => 4 H+ + IscS sulfur acceptor protein + IscU with bound [2Fe-2S] cluster | cytosol | - | iscS [ECABU_c28360] and iscU [ECABU_c28350] | -
ISC [2Fe-2S] Synthesis II | FADH2 + 2 Fe2+ + 2 IscS with bound sulfur + IscU with bound [2Fe-2S] cluster => FAD + 6 H+ + 2 IscS sulfur acceptor protein + IscU with two bound [2Fe-2S] clusters | cytosol | - | cyaY [ECABU_c42870] and iscS [ECABU_c28360] and iscU [ECABU_c28350] | -
ISC [4Fe-4S] Reduction | FADH2 + 2 H+ + IscU with two bound [2Fe-2S] clusters => FAD + IscU with bound [4Fe-4S] cluster | cytosol | - | iscU [ECABU_c28350] | -
ISC [4Fe-4S] Transfer | 4 H+ + IscU with bound [4Fe-4S] cluster => [4Fe-4S] iron-sulfur cluster + IscU scaffold protein | cytosol | - | iscA [ECABU_c28340] and iscU [ECABU_c28350] | -
Iron-sulfur cluster damage (peroxide, spontaneous) | 2 [4Fe-4S] iron-sulfur cluster + Hydrogen peroxide + 2 H+ => 2 [3Fe-4S] damaged iron-sulfur cluster + 2 Iron (Fe3+) + 2 H2O | cytosol | - | none (spontaneous) | -
Iron-sulfur cluster repair | [3Fe-4S] damaged iron-sulfur cluster + Fe2+ => [4Fe-4S] iron-sulfur cluster | cytosol | - | ytfE [ECABU_c47790] | -
Iron-sulfur cluster damage (nitrous oxide, spontaneous) | 2 [4Fe-4S] iron-sulfur cluster + 2 H+ + 2 Nitric oxide => 2 [3Fe-4S] damaged iron-sulfur cluster + 2 Iron (Fe3+) + H2O + Nitrous oxide | cytosol | - | none (spontaneous) | -
Fe(III) reduction | FADH2 + 2 Iron (Fe3+) => FAD + 2 Fe2+ + 2 H+ | cytosol | - | fre [ECABU_c43460] | -
Ferrochelatase | Fe2+ + Protoporphyrin => 2 H+ + Protoheme | cytosol | 4.99.1.1 | hemH [ECABU_c05580] | -
ISC [2Fe-2S] Synthesis | FADH2 + 2 Fe2+ + 2 IscS with bound sulfur + IscU scaffold protein => FAD + 6 H+ + 2 IscS sulfur acceptor protein + IscU with bound [2Fe-2S] cluster | cytosol | - | cyaY [ECABU_c42870] and iscS [ECABU_c28360] and iscU [ECABU_c28350] | -
ISC [2Fe-2S] Transfer | 4 H+ + IscU with bound [2Fe-2S] cluster => [2Fe-2S] iron-sulfur cluster + IscU scaffold protein | cytosol | - | iscA [ECABU_c28340] and iscU [ECABU_c28350] | -
Sirohydrochlorin ferrochelatase | Fe2+ + Sirohydrochlorin => 3 H+ + Siroheme | cytosol | 4.99.1.4 | cysG [ECABU_c37920] | -
SUF [2Fe-2S] Synthesis | ATP + FADH2 + 2 Fe2+ + H2O + SufBCD scaffold complex + 2 SufSE with bound sulfur => ADP + FAD + 7 H+ + Phosphate + SufBCD with bound [2Fe-2S] cluster + 2 SufSE sulfur acceptor complex | cytosol | - | cyaY [ECABU_c42870] and sufB [ECABU_c19370] and sufC [ECABU_c19360] and sufD [ECABU_c19350] and sufE [ECABU_c19330] and sufS [ECABU_c19340] | -
SUF [2Fe-2S] Synthesis II | ATP + FADH2 + 2 Fe2+ + H2O + SufBCD with bound [2Fe-2S] cluster + 2 SufSE with bound sulfur => ADP + FAD + 7 H+ + Phosphate + SufBCD with two bound [2Fe-2S] clusters + 2 SufSE sulfur acceptor complex | cytosol | - | cyaY [ECABU_c42870] and sufB [ECABU_c19370] and sufC [ECABU_c19360] and sufD [ECABU_c19350] and sufE [ECABU_c19330] and sufS [ECABU_c19340] | -
SUF [4Fe-4S] Reduction | FADH2 + 2 H+ + SufBCD with two bound [2Fe-2S] clusters => FAD + SufBCD with bound [4Fe-4S] cluster | cytosol | - | sufB [ECABU_c19370] and sufC [ECABU_c19360] and sufD [ECABU_c19350] | -
SUF [4Fe-4S] Transfer | 4 H+ + SufBCD with bound [4Fe-4S] cluster => [4Fe-4S] iron-sulfur cluster + SufBCD scaffold complex | cytosol | - | sufA [ECABU_c19380] and sufB [ECABU_c19370] and sufC [ECABU_c19360] and sufD [ECABU_c19350] | -
Lipoate synthase | [4Fe-4S] iron-sulfur cluster + 2 S-Adenosyl-L-methionine + H+ + NAD+ + Octanoate (protein bound) => [2Fe-2S] iron-sulfur cluster + 2 5'-Deoxyadenosine + 2 Fe2+ + Lipoate (protein bound) + 2 L-Methionine + NADH | cytosol | - | lipA [ECABU_c06820] | -
5'-deoxyadenosine nuclosidase | 5'-Deoxyadenosine + H2O => 5'-deoxyribose + Adenine | cytosol | - | pfs [ECABU_c01730] | -
SUF [2Fe-2S] regeneration | [2Fe-1S] desulfurated iron-sulfur cluster + ATP + H2O + SufBCD scaffold complex + SufSE with bound sulfur => ADP + 5 H+ + Phosphate + SufBCD with bound [2Fe-2S] cluster + SufSE sulfur acceptor complex | cytosol | - | sufB [ECABU_c19370] and sufC [ECABU_c19360] and sufD [ECABU_c19350] and sufE [ECABU_c19330] and sufS [ECABU_c19340] | -
SUF [2Fe-2S] Transfer | 4 H+ + SufBCD with bound [2Fe-2S] cluster => [2Fe-2S] iron-sulfur cluster + SufBCD scaffold complex | cytosol | - | sufA [ECABU_c19380] and sufB [ECABU_c19370] and sufC [ECABU_c19360] and sufD [ECABU_c19350] | -
SUF Cysteine desulfuration | L-Cysteine + SufSE sulfur acceptor complex => L-Alanine + SufSE with bound sulfur | cytosol | - | sufE [ECABU_c19330] and sufS [ECABU_c19340] | -
MoaD sulfuration (nadh, assumed) | IscS with bound sulfur + MoaD Protein with bound AMP + NADH => AMP + IscS sulfur acceptor protein + MoaD Protein with thiocarboxylate + NAD+ | cytosol | - | iscS [ECABU_c28360] and moaD [ECABU_c08260] | -
Molybdopterin synthase | Cyclic pyranopterin monophosphate + Copper + 2 MoaD Protein with thiocarboxylate => 5 H+ + 2 MoaD Protein with carboxylate + Molybdopterin | cytosol | - | moaD [ECABU_c08260] and moaE [ECABU_c08270] | -
Molybdopterin synthase sulfurylase | ATP + H+ + MoaD Protein with carboxylate => MoaD Protein with bound AMP + Diphosphate | cytosol | - | moeB [ECABU_c08670] | -
Molybdopterin adenylyltransferase | ATP + H+ + Molybdopterin => Adenylated molybdopterin + Diphosphate | cytosol | 2.7.7.75 | mog [ECABU_c00100] | -
Bis-molybdenum cofactor synthase | Molybdenum cofactor + Adenylated molybdopterin => AMP + Bis-molybdenum cofactor + Copper | cytosol | - | moeA [ECABU_c08680] | -
Bis-molybdopterin guanine dinucleotide synthase (single GDP) | Bis-molybdenum cofactor + GTP + H+ => Bis-molybdopterin mono-guanine dinucleotide + Diphosphate | cytosol | - | mobA [ECABU_c43590] or (mobA [ECABU_c43590] and mobB [ECABU_c43580]) | -
Bis-molybdopterin guanine dinucleotide synthase | Bis-molybdopterin mono-guanine dinucleotide + GTP + H+ => Bis-molybdopterin guanine dinucleotide + Diphosphate | cytosol | - | mobA [ECABU_c43590] or (mobA [ECABU_c43590] and mobB [ECABU_c43580]) | -
Tungsten bispterin cofactor synthase | Adenylated molybdopterin + Tungsten binding cofactor => AMP + Tungsten bispterin cofactor + Copper | cytosol | - | moeA [ECABU_c08680] | -
Tungsten bispterin guanine dinucleotide synthase (single GDP) | Tungsten bispterin cofactor + GTP + H+ => Tungsten bispterin cofactor mono-guanine dinucleotide + Diphosphate | cytosol | - | mobA [ECABU_c43590] or (mobA [ECABU_c43590] and mobB [ECABU_c43580]) | -
Tungsten bispterin guanine dinucleotide synthase | Tungsten bispterin cofactor mono-guanine dinucleotide + GTP + H+ => Tungsten bispterin cofactor guanine dinucleotide + Diphosphate | cytosol | - | mobA [ECABU_c43590] or (mobA [ECABU_c43590] and mobB [ECABU_c43580]) | -
Molybdenum cofactor synthase | 2 H+ + Molybdate + Adenylated molybdopterin => AMP + Copper + H2O + Molybdenum cofactor | cytosol | - | moeA [ECABU_c08680] | -
Molybdopterin cytidine dinucleotide synthase | CTP + H+ + Molybdenum cofactor => Molybdopterin cytosine dinucleotide + Diphosphate | cytosol | - | ECABU_c31580 | -
Molybdopterin guanine dinucleotide synthase | GTP + H+ + Molybdenum cofactor => Molybdopterin guanine dinucleotide + Diphosphate | cytosol | - | mobA [ECABU_c43590] or (mobA [ECABU_c43590] and mobB [ECABU_c43580]) | -
Tungsten pterin cofactor synthase | 2 H+ + Adenylated molybdopterin + Tungstate => AMP + Copper + H2O + Tungsten binding cofactor | cytosol | - | moeA [ECABU_c08680] | -
Thiazole phosphate synthesis | ATP + L-Cysteine + 1-deoxy-D-xylulose 5-phosphate + L-Tyrosine => 4-Hydroxy-benzyl alcohol + 4-Methyl-5-(2-phosphoethyl)-thiazole + L-Alanine + AMP + CO2 + H2O + H+ + Diphosphate | cytosol | - | iscS [ECABU_c28360] and thiF [ECABU_c45080] and (thiH [ECABU_c45050] and thiG [ECABU_c45060]) and thiI [ECABU_c05010] and thiS [ECABU_c45070] | -
Gamma-glutamylcysteine synthetase | ATP + L-Cysteine + L-Glutamate => ADP + Gamma-L-Glutamyl-L-cysteine + H+ + Phosphate | cytosol | 6.3.2.2 | gshA [ECABU_c29580] | -
Glutathione synthetase | ATP + Gamma-L-Glutamyl-L-cysteine + Glycine => ADP + Reduced glutathione + H+ + Phosphate | cytosol | 6.3.2.3 | gshB [ECABU_c32340] | -
Formaldehyde glutathione ligase (spontaneous) | Formaldehyde + Reduced glutathione <=> Hydroxymethylglutathione | cytosol | 4.4.1.22 | none (spontaneous) | -
Formaldehyde dehydrogenase | Hydroxymethylglutathione + NAD+ <=> S-Formylglutathione + H+ + NADH | cytosol | 1.1.1.284 | frmA [ECABU_c04390] | -
S-Formylglutathione hydralase | S-Formylglutathione + H2O => Formate + Reduced glutathione + H+ | cytosol | 3.1.2.12 | fghA [ECABU_c24850] or frmB [ECABU_c04380] | -
Glutathione oxidoreductase | Oxidized glutathione + H+ + NADPH <=> 2 Reduced glutathione + NADP+ | cytosol | 1.8.1.7 | gor [ECABU_c39320] | -
Glutamyl-tRNA synthetase | ATP + L-Glutamate + TRNA (Glu) => AMP + L-Glutamyl-tRNA(Glu) + Diphosphate | cytosol | 6.1.1.17, 6.1.1.24 | gltX [ECABU_c27200] | -
Glutamyl-tRNA reductase | L-Glutamyl-tRNA(Glu) + H+ + NADPH => L-Glutamate 1-semialdehyde + NADP+ + TRNA (Glu) | cytosol | 1.2.1.70 | hemA [ECABU_c14810] | -
Glutamate-1-semialdehyde aminotransferase | L-Glutamate 1-semialdehyde <=> 5-Amino-4-oxopentanoate | cytosol | 5.4.3.8 | hemL [ECABU_c01680] | -
Porphobilinogen synthase | 2 5-Amino-4-oxopentanoate => 2 H2O + H+ + Porphobilinogen | cytosol | 4.2.1.24 | hemB [ECABU_c04500] | -
Hydroxymethylbilane synthase | H2O + 4 Porphobilinogen => Hydroxymethylbilane + 4 Ammonium | cytosol | 2.5.1.61, 4.3.1.8 | hemC [ECABU_c42850] | -
Uroporphyrinogen-III synthase | Hydroxymethylbilane => H2O + Uroporphyrinogen III | cytosol | 4.2.1.75 | hemD [ECABU_c42840] | -
Uroporphyrinogen methyltransferase | 2 S-Adenosyl-L-methionine + Uroporphyrinogen III => 2 S-Adenosyl-L-homocysteine + Dihydrosirohydrochlorin + H+ | cytosol | 2.1.1.107 | hemX [ECABU_c42830] or cysG [ECABU_c37920] | -
Sirohydrochlorin dehydrogenase (NAD) | Dihydrosirohydrochlorin + NAD+ => H+ + NADH + Sirohydrochlorin | cytosol | 1.3.1.76 | cysG [ECABU_c37920] | -

Subsystem: Cofactor and Prosthetic Group Biosynthesis